Organism: Arabidopsis thaliana (Mouse-ear cress)

Member: Glycerol-3-phosphate dehydrogenase [NAD(+)] 1, chloroplastic, gene DHAPRD (At5g40610), UniProt Q9SCX9, EC 1.1.1.8
  sn-glycerol 3-phosphate + NAD(+) = dihydroxyacetone phosphate + NADH + H(+) [RHEA:11092]
  Location: Plastid, chloroplast
  Function: Involved in glycerolipid metabolism.
Member: Glycerol-3-phosphate dehydrogenase [NAD(+)] 2, chloroplastic, gene GLY1 (At2g40690), UniProt Q949Q0, EC 1.1.1.8
  sn-glycerol 3-phosphate + NAD(+) = dihydroxyacetone phosphate + NADH + H(+) [RHEA:11092] PMID:14729910, PMID:15044700, PMID:22645576
  Location: Plastid, chloroplast
  Function: Required to supply glycerol-3-phosphate in the chloroplast for the synthesis of glycerolipids. Required for activation of systemic acquired resistance (SAR). Provision of glycerol-3-phosphate may be involved in generating lipid signals necessary for mediating defense responses and SAR.

Pathway: glycerophospholipid metabolism (membrane lipid metabolism) in Arabidopsis thaliana (Mouse-ear cress).
